# Mll0059 regulon

Organism: Rhizobium sp. NGR234
Source: RegPrecise 3
Regulator type: Transcription factor
Size: 2 genes in 2 operons
Method: comparative genomics reconstruction; positions are relative to the first gene's start codon

Regulated operons:
Operon phzF
  Site: AATTGTCA-(3)-AGACAAGT at -84 (score 7.7)
  phzF (NGR_c28110): Phenazine biosynthesis protein PhzF like
Operon Mll0059
  Site: AATTGTCA-(3)-TGACAACT at -10 (score 9)
  Mll0059 (NGR_c16240): Transcriptional regulator, GntR family domain / Aspartate aminotransferase (EC 2.6.1.1)

Regulator family: GntR/MocR
Regulator locus tag: NGR_c16240
Regulog: Mll0059 - Rhizobiales
